One subsystem of OptFlux repository model iSR432, a genome-scale metabolic model of an organism that the file does not name: 17 reactions.

1. glutamyl-tRNAreductase, EC 1.2.1.70
   L-Glutamyl-tRNA(Glu) + H+ + Nicotinamide adenine dinucleotide phosphate - reduced → L-Glutamate 1-semialdehyde + Nicotinamide adenine dinucleotide phosphate + TRNA (Glu)  (cytosol)

2. glutamate-1-semialdehydeaminotransferase, EC 5.4.3.8
   L-Glutamate 1-semialdehyde → 5-Amino-4-oxopentanoate  (cytosol)

3. Nicotinate-nucleotidedimethylbenzimidazolephosphoribosyltransferase, EC 2.4.2.21
   5,6-Dimethylbenzimidazole + Nicotinate D-ribonucleotide → N1-(5-Phospho-alpha-D-ribosyl)-5,6-dimethylbenzimidazole + H+ + Nicotinate  (cytosol)

4. alpha-ribazole5-phosphatephosphatase, EC 3.1.3.73
   N1-(5-Phospho-alpha-D-ribosyl)-5,6-dimethylbenzimidazole + H2O → Phosphate + N1-(alpha-D-ribosyl)-5,6-dimethylbenzimidazole  (cytosol)

5. Adenosylcobalamin5'-phosphatesynthase, EC 2.7.8.26
   Adenosine-GDP-cobinamide + N1-(alpha-D-ribosyl)-5,6-dimethylbenzimidazole → Adenosylcobalamin + GMP C10H12N5O8P + H+  (cytosol)

6. _1-deoxy-D-xylulose5-phosphatesynthase, EC 2.2.1.7
   Glyceraldehyde 3-phosphate + H+ + Pyruvate → CO2 + 1-deoxy-D-xylulose 5-phosphate  (cytosol)

7. Pyridoxine5'-phosphatesynthase
   1-deoxy-D-xylulose 5-phosphate + Nicotinamide adenine dinucleotide + O-Phospho-4-hydroxy-L-threonine → CO2 + H+ + 2 H2O + Nicotinamide adenine dinucleotide - reduced + Pyridoxine 5'-phosphate + Phosphate  (cytosol)

8. _1-deoxy-D-xylulosereductoisomerase, EC 1.1.1.267
   1-deoxy-D-xylulose 5-phosphate + H+ + Nicotinamide adenine dinucleotide phosphate - reduced → 2-C-methyl-D-erythritol 4-phosphate + Nicotinamide adenine dinucleotide phosphate  (cytosol)

9. _2-C-methyl-D-erythritol4-phosphatecytidylyltransferase, EC 2.7.7.60
   2-C-methyl-D-erythritol 4-phosphate + CTP C9H12N3O14P3 + H+ → 4-(cytidine 5'-diphospho)-2-C-methyl-D-erythritol + Diphosphate  (cytosol)

10. _4-(cytidine5'-diphospho)-2-C-methyl-D-erythritolkinase, EC 2.7.1.148
   4-(cytidine 5'-diphospho)-2-C-methyl-D-erythritol + ATP C10H12N5O13P3 → 2-phospho-4-(cytidine 5'-diphospho)-2-C-methyl-D-erythritol + ADP C10H12N5O10P2 + H+  (cytosol)

11. _2-C-methyl-D-erythritol2,4-cyclodiphosphatesynthase, EC 4.6.1.12
   2-phospho-4-(cytidine 5'-diphospho)-2-C-methyl-D-erythritol → 2-C-methyl-D-erythritol 2,4-cyclodiphosphate + CMP C9H12N3O8P  (cytosol)

12. _2C-methyl-D-erythritol2,4cyclodiphosphatedehydratase, EC 1.17.4.3
   2-C-methyl-D-erythritol 2,4-cyclodiphosphate + H+ → 1-hydroxy-2-methyl-2-(E)-butenyl 4-diphosphate + H2O  (cytosol)

13. _1-hydroxy-2-methyl-2-(E)-butenyl4-diphosphatereductase(ipdp), EC 1.17.1.2
   H+ + 1-hydroxy-2-methyl-2-(E)-butenyl 4-diphosphate + Nicotinamide adenine dinucleotide - reduced → H2O + Isopentenyl diphosphate + Nicotinamide adenine dinucleotide  (cytosol)

14. Adenosylcobinamidekinase, EC 2.7.1.156
   Adenosyl cobinamide + ATP C10H12N5O13P3 → Adenosyl cobinamide phosphate + ADP C10H12N5O10P2 + H+  (cytosol)

15. Adenosylcobinamidephosphateguanyltransferase, EC 2.7.7.62
   Adenosyl cobinamide phosphate + GTP C10H12N5O14P3 + H+ → Adenosine-GDP-cobinamide + Diphosphate  (cytosol)

16. biotinsynthase(ala-Lproducing), EC 2.8.1.6
   cys-L + Dethiobiotin ⇌ ala-L + Biotin + 2 H+  (cytosol)

17. _8-amino-7-oxononanoatesynthase, EC 2.3.1.47
   ala-L + H+ + Pimeloyl-CoA ⇌ 8-Amino-7-oxononanoate + CO2 + Coenzyme A  (cytosol)

Subsystem: Cofactor and Prosthetic Group Biosynthesis